Organism: Homo sapiens

Ligands in cell-cell communication lists:
Estradiol: listed by MetaLinksDB; metabolite activation

Receptor: KCNMA1
Protein name: Calcium-activated potassium channel subunit alpha-1